Organism: Helicobacter pylori (strain ATCC 700392 / 26695) (Campylobacter pylori)

Member: Aminodeoxyfutalosine nucleosidase, gene mtnN (HP_0089), UniProt O24915, EC 3.2.2.30, 3.2.2.9
  6-amino-6-deoxyfutalosine + H2O = dehypoxanthine futalosine + adenine [RHEA:33079] PMID:21098241, PMID:24083939
  S-adenosyl-L-homocysteine + H2O = S-(5-deoxy-D-ribos-5-yl)-L-homocysteine + adenine [RHEA:17805] PMID:21098241, PMID:24083939
  S-methyl-5'-thioadenosine + H2O = 5-(methylsulfanyl)-D-ribose + adenine [RHEA:13617] PMID:21098241, PMID:24083939
  5'-deoxyadenosine + H2O = 5-deoxy-D-ribose + adenine [RHEA:29859] PMID:21098241, PMID:24083939

Pathway: menaquinone biosynthesis (quinol/quinone metabolism) in Helicobacter pylori (strain ATCC 700392 / 26695) (Campylobacter pylori).
